MNXR202953: reaction in the MetaNetX namespace

Reaction: Mo-molybdopterin (MNXM1104368) + 2 H(+) (MNXM1) + AMP (MNXM728294) = adenylyl MoO2(OH)-molybdopterin cofactor (MNXM1564867) + H2O (WATER)
Mass and charge balanced.
Compounds:
- Mo-molybdopterin (MNXM1104368; chebi:71302), C10H10MoN5O9PS2, charge -4, SMILES NC1=NC2=C(N[C@H]3C4=C(S[Mo-](=O)(=O)([O-])S4)[C@@H](COP(=O)([O-])[O-])O[C@H]3N2)C(=O)N1
- H(+) (MNXM1; mnx:PROTON), H, charge 1, SMILES [H+]
- AMP (MNXM728294; chebi:456215), C10H12N5O7P, charge -2, SMILES NC1=NC=NC2=C1N=CN2[C@@H]1O[C@H](COP(=O)([O-])[O-])[C@@H](O)[C@H]1O
- adenylyl MoO2(OH)-molybdopterin cofactor (MNXM1564867; chebi:231442), C20H22MoN10O15P2S2, charge -4, SMILES NC1=NC2=C(N[C@H]3C4=C(S[Mo-](=O)(=O)([O-])S4)[C@@H](COP(=O)([O-])OP(=O)([O-])OC[C@H]4O[C@@H](N5C=NC6=C5N=CN=C6N)[C@H](O)[C@@H]4O)O[C@H]3N2)C(=O)N1
- H2O (WATER; mnx:WATER), H2O, charge 0, SMILES [H]O[H]

The same reaction in each source database:
- Rhea 79035: adenylyl MoO2(OH)-molybdopterin cofactor + H2O = Mo-molybdopterin + AMP + 2 H(+)
